SynGO synapse annotation of Gpc4
Organism: Rattus norvegicus
Type: Gene Ontology causal activity model
Rationale: GPC4/VGlut1-positive puncta were juxtaposed to PSD-95 puncta, suggesting that GPC4 also localizes to excitatory presynaptic terminals in vivo. GPC4 showed little colocalization with the pre- and postsynaptic inhibitory markers VGAT and gephyrin. 28/12/2017 Pim - Based on the lipid anchor of the protein, the "anchored component of ... membrane" term was chosen.. Experimental description: Experimental Procedures Immunohistochemistry Acute parasagittal slices were cut from P15-21 rat brains. 28/12/2017 Pim - Overexpressed protein is of mouse species: "We expressed HA-tagged mouse cDNAs for these glypican..."
Gene products: Gpc4

Annotated activities:
1. activity of Gpc4 [PMID 23911103]
   occurs in: presynaptic membrane (part of glutamatergic synapse (part of hippocampal formation)) [PMID 23911103]